EC 6.2.1.40: 4-hydroxybutyrate-CoA ligase (BRENDA)
Reaction: ATP + 4-hydroxybutanoate + CoA = AMP + diphosphate + 4-hydroxybutanoyl-CoA
Class: Ligases > Forming carbon-sulfur bonds > Acid-thiol ligases
Synonyms: 4-hydroxybutyrate-CoA ligase (AMP forming), 4-hydroxybutyrate-CoA synthetase, Msed_0394, Msed_0406, Msed_1353, Tneu_0420
BRENDA pathways: CO2 fixation in Crenarchaeota
KEGG pathways: Microbial metabolism in diverse environments
MetaCyc pathways: 3-hydroxypropanoate cycle; 3-hydroxypropanoate/4-hydroxybutanate cycle; glyoxylate assimilation

Protein:
- Msed_0394 (A4YDR9), Msed_0406 (A4YDT1), Msed_1353 (A4YGF9) (Msed_1353 (A4YGF9): accession number for wild-type enzyme, which shows no activity with 4-hydroxybutanoate, mutant enzyme W424G shows activity); Metallosphaera sedula, Metallosphaera sedula DSM 5348 [Hawkins 2013]
- Msed_0406 (A4YDT1); Metallosphaera sedula, Metallosphaera sedula DSM 5348 [Hawkins 2014]
- Tneu_0420 (B1YBY4); Pyrobaculum neutrophilum, Pyrobaculum neutrophilum DSM 2338 [Ramos-Vera 2010, Ramos-Vera 2011]

Natural substrates and products:
- ATP + 4-hydroxybutanoate + CoA -> AMP + diphosphate + 4-hydroxybutanoyl-CoA (the enzyme is involved in autotrophic carbon fixation); Pyrobaculum neutrophilum, Pyrobaculum neutrophilum DSM 2338 [Ramos-Vera 2011]
- ATP + 4-hydroxybutanoate + CoA -> AMP + diphosphate + 4-hydroxybutanoyl-CoA (the enzyme is involved in the 3-hydroxypropionate/4-hydroxybutyrate carbon fixation pathway. The flux between the succinate and acetyl-CoA branches in the 3-hydroxypropionate/4-hydroxybutyrate carbon fixation pathway is governed by 4-hydroxybutyrate-CoA ligase, possibly regulated posttranslationally by the protein acetyltransferase); Metallosphaera sedula, Metallosphaera sedula DSM 5348 [Hawkins 2014]
- ATP + 4-hydroxybutanoate + CoA -> AMP + diphosphate + 4-hydroxybutanoyl-CoA (the enzyme is involved in the 3-hydroxypropionate/4-hydroxybutyrate cycle); Metallosphaera sedula, Metallosphaera sedula DSM 5348 [Hawkins 2013]

Substrates and products:
- ATP + 3-hydroxybutyrate + CoA -> AMP + diphosphate + 3-hydroxybutyryl-CoA (8% of the activity compared to 4-hydroxybutanoate); Pyrobaculum neutrophilum, Pyrobaculum neutrophilum DSM 2338 [Ramos-Vera 2011]
- ATP + 3-hydroxypropionate + CoA -> AMP + diphosphate + 3-hydroxypropionyl-CoA (9% of the activity compared to 4-hydroxybutanoate); Pyrobaculum neutrophilum [Ramos-Vera 2011]
- ATP + 4-hydroxybutanoate + CoA -> AMP + diphosphate + 4-hydroxybutanoyl-CoA; Metallosphaera sedula, Metallosphaera sedula DSM 5348, Pyrobaculum neutrophilum, Pyrobaculum neutrophilum DSM 2338 [Hawkins 2014, Ramos-Vera 2011]
- ATP + 4-hydroxybutanoate + CoA -> AMP + diphosphate + 4-hydroxybutanoyl-CoA (the enzyme has a clear preference for unsubstituted straight chain organic acids with a chain length of four or five carbons. No activity is detected with the six-carbon hexanoic acid); Metallosphaera sedula, Metallosphaera sedula DSM 5348 [Hawkins 2013]
- ATP + 4-hydroxybutanoate + CoA -> AMP + diphosphate + 4-hydroxybutanoyl-CoA (tzhe enzyme is also a promiscuous acetate/propionate ligase); Metallosphaera sedula, Metallosphaera sedula DSM 5348 [Hawkins 2013]
- ATP + 4-hydroxybutanoate + CoA -> AMP + diphosphate + 4-hydroxybutanoyl-CoA (wild-type enzyme shows no activity, mutant enzyme W424G shows activity); Metallosphaera sedula, Metallosphaera sedula DSM 5348 [Hawkins 2013]
- ATP + acetate + CoA -> AMP + diphosphate + acetyl-CoA (13% of the activity compared to 4-hydroxybutanoate); Pyrobaculum neutrophilum, Pyrobaculum neutrophilum DSM 2338 [Ramos-Vera 2011]
- ATP + crotonate + CoA -> AMP + diphosphate + crotonyl-CoA (22% of the activity compared to 4-hydroxybutanoate); Pyrobaculum neutrophilum, Pyrobaculum neutrophilum DSM 2338 [Ramos-Vera 2011]

KM:
- 0.7 mM for 4-hydroxybutanoate (pH 7.8, 85°C); Pyrobaculum neutrophilum [Ramos-Vera 2011]
- 1.13 mM for 4-hydroxybutanoate (pH 7.9, 75°C, mutant enzyme W424G); Metallosphaera sedula [Hawkins 2013]
- 1.54 mM for 4-hydroxybutanoate (pH 7.9, 75°C); Metallosphaera sedula [Hawkins 2013]
- 2 mM for 4-hydroxybutanoate (pH 7.5, 70°C); Metallosphaera sedula [Hawkins 2014]
- 2 mM for 4-hydroxybutanoate (pH 7.9, 75°C); Metallosphaera sedula [Hawkins 2013]

kcat:
- 0.24 s-1 for 4-hydroxybutanoate (pH 7.9, 75°C); Metallosphaera sedula [Hawkins 2013]
- 1.8 s-1 for 4-hydroxybutanoate (pH 7.5, 70°C); Metallosphaera sedula [Hawkins 2014]
- 1.8 s-1 for 4-hydroxybutanoate (pH 7.9, 75°C); Metallosphaera sedula [Hawkins 2013]
- 2.5 s-1 for 4-hydroxybutanoate (pH 7.9, 75°C, mutant enzyme W424G); Metallosphaera sedula [Hawkins 2013]

kcat/KM:
- 0.16 mM-1 s-1 for 4-hydroxybutanoate (pH 7.9, 75°C); Metallosphaera sedula [Hawkins 2013]
- 0.9 mM-1 s-1 for 4-hydroxybutanoate (pH 7.5, 70°C); Metallosphaera sedula [Hawkins 2014]
- 0.91 mM-1 s-1 for 4-hydroxybutanoate (pH 7.9, 75°C); Metallosphaera sedula [Hawkins 2013]
- 2.18 mM-1 s-1 for 4-hydroxybutanoate (pH 7.9, 75°C, mutant enzyme W424G); Metallosphaera sedula [Hawkins 2013]

Specific activity:
- 0.22 µmol/min/mg (substrate: 4-hydroxybutanoate, pH 7.9, 75°C); Metallosphaera sedula [Hawkins 2013]
- 1.6 µmol/min/mg (pH 7.8, 85°C); Pyrobaculum neutrophilum [Ramos-Vera 2011]
- 1.7 µmol/min/mg (substrate: 4-hydroxybutanoate, pH 7.9, 75°C); Metallosphaera sedula [Hawkins 2013]
- 2.3 µmol/min/mg (substrate: 4-hydroxybutanoate, pH 7.9, 75°C, mutant enzyme W424G); Metallosphaera sedula [Hawkins 2013]

Function:
- physiological function (the enzyme is involved in autotrophic CO2 fixation); Pyrobaculum neutrophilum [Ramos-Vera 2010]
- physiological function (the enzyme is involved in autotrophic carbon fixation); Pyrobaculum neutrophilum [Ramos-Vera 2011]
- physiological function (the enzyme is involved in the 3-hydroxypropionate/4-hydroxybutyrate carbon fixation pathway. The flux between the succinate and acetyl-CoA branches in the 3-hydroxypropionate/4-hydroxybutyrate carbon fixation pathway is governed by 4-hydroxybutyrate-CoA ligase, possibly regulated posttranslationally by the protein acetyltransferase); Metallosphaera sedula [Hawkins 2014]
- physiological function (the enzyme is involved in the 3-hydroxypropionate/4-hydroxybutyrate cycle); Metallosphaera sedula [Hawkins 2013]

Expression:
- down-regulated (approximately 10fold downregulated in presence of acetate, 4-hydroxybutyrate, succinate or pyruvate); Pyrobaculum neutrophilum [Ramos-Vera 2010]

Source tissue:
- culture condition (cells grown under strict H2-CO2 autotrophy); Metallosphaera sedula [Hawkins 2013]
- culture condition:4-hydroxybutyrate-grown cell; Pyrobaculum neutrophilum [Ramos-Vera 2010]
- culture condition:acetate-grown cell; Pyrobaculum neutrophilum [Ramos-Vera 2010]
- culture condition:autotrophically-grown cell; Pyrobaculum neutrophilum [Ramos-Vera 2010]
- culture condition:pyruvate-grown cell; Pyrobaculum neutrophilum [Ramos-Vera 2010]
- culture condition:succinate-grown cell; Pyrobaculum neutrophilum [Ramos-Vera 2010]

Variants:
- W424G (wild-type enzyme shows no activity with 4-hydroxybutanoate, mutant enzyme W424G shows activity); Metallosphaera sedula [Hawkins 2013]

Subunits:
- x * 62000, calculated from sequence; Metallosphaera sedula [Hawkins 2013]
- x * 64000, SDS-PAGE; Metallosphaera sedula [Hawkins 2013]
- x * 71356, calculated from sequence; Pyrobaculum neutrophilum [Ramos-Vera 2011]

Molecular weight:
- 62000 Da (x * 62000, calculated from sequence); Metallosphaera sedula [Hawkins 2013]
- 64000 Da (x * 64000, SDS-PAGE); Metallosphaera sedula [Hawkins 2013]
- 71356 Da (x * 71356, calculated from sequence); Pyrobaculum neutrophilum [Ramos-Vera 2011]

pH optimum:
- 7.5 (assay at); Metallosphaera sedula [Hawkins 2014]
- 7.8 (assay at); Pyrobaculum neutrophilum [Ramos-Vera 2011]
- 7.9 (assay at); Metallosphaera sedula [Hawkins 2013]

Temperature optimum:
- 65 °C (assay at); Pyrobaculum neutrophilum [Ramos-Vera 2010]
- 70 °C (assay at); Metallosphaera sedula [Hawkins 2014]
- 75 °C (assay at); Metallosphaera sedula [Hawkins 2013]
- 85 °C (assay at); Pyrobaculum neutrophilum [Ramos-Vera 2011]

Cloning:
- expression in Escherichia coli; Metallosphaera sedula, Pyrobaculum neutrophilum [Hawkins 2013, Ramos-Vera 2010]
- expression in Escherichia coli. The recombinant enzyme is modified by acetylation at Lys594 and is partly inactive; Pyrobaculum neutrophilum [Ramos-Vera 2011]
- recombinantly expressed in Escherichia coli; Metallosphaera sedula [Hawkins 2014]

Names used:
- 4-hydroxybutyrate-CoA ligase (AMP forming); Metallosphaera sedula [Hawkins 2014]
- 4-hydroxybutyrate-CoA synthetase; Metallosphaera sedula [Hawkins 2013]
- Msed_0394 (locus name); Metallosphaera sedula [Hawkins 2013]
- Msed_0406 (locus name); Metallosphaera sedula [Hawkins 2013, Hawkins 2014]
- Msed_1353 (locus name); Metallosphaera sedula [Hawkins 2013]
- Tneu_0420 (locus name); Pyrobaculum neutrophilum [Ramos-Vera 2010, Ramos-Vera 2011]

References:
[Hawkins 2013] Hawkins, A.S.; Han, Y.; Bennett, R.K.; Adams, M.W.; Kelly, R.M. Role of 4-hydroxybutyrate-CoA synthetase in the CO2 fixation cycle in thermoacidophilic archaea (2013), J. Biol. Chem., 288, 4012-4022.
[Hawkins 2014] Hawkins, A.B.; Adams, M.W.; Kelly, R.M. Conversion of 4-hydroxybutyrate to acetyl coenzyme A and its anapleurosis in the Metallosphaera sedula 3-hydroxypropionate/4-hydroxybutyrate carbon fixation pathway (2014), Appl. Environ. Microbiol., 80, 2536-2545.
[Ramos-Vera 2010] Ramos-Vera, W.H.; Labonte, V.; Weiss, M.; Pauly, J.; Fuchs, G. Regulation of autotrophic CO2 fixation in the archaeon Thermoproteus neutrophilus (2010), J. Bacteriol., 192, 5329-5340.
[Ramos-Vera 2011] Ramos-Vera, W.H.; Weiss, M.; Strittmatter, E.; Kockelkorn, D.; Fuchs, G. Identification of missing genes and enzymes for autotrophic carbon fixation in crenarchaeota (2011), J. Bacteriol., 193, 1201-1211.